MNXR197393: reaction in the MetaNetX namespace

Reaction: 2,6-dihydroxypseudooxynicotine (MNXM1368965) = 2,6-Dihydroxy-N-methylmyosmine (MNXM1372611) + H(+) (MNXM1) + H2O (WATER)
Mass and charge balanced.
Compounds:
- 2,6-dihydroxypseudooxynicotine (MNXM1368965; chebi:66944), C10H15N2O3, charge 1, SMILES C[NH2+]CCCC(=O)C1=CC=C(O)N=C1O
- 2,6-Dihydroxy-N-methylmyosmine (MNXM1372611; chebi:80354), C10H12N2O2, charge 0, SMILES CN1CCC=C1C1=C(O)N=C(O)C=C1
- H(+) (MNXM1; mnx:PROTON), H, charge 1, SMILES [H+]
- H2O (WATER; mnx:WATER), H2O, charge 0, SMILES [H]O[H]

The same reaction in each source database:
- KEGG R07947: 2,6-Dihydroxypseudooxynicotine <=> 2,6-Dihydroxy-N-methylmyosmine + H2O
